Organism: Streptococcus pyogenes serotype M4 (strain MGAS10750)

Sub-pathway: L-seryl-tRNA(Sec) from L-serine and tRNA(Sec)
Step 1 of 1: Serine--tRNA ligase, gene serS (MGAS10750_Spy1542), UniProt Q1J594, EC 6.1.1.11
  tRNA(Ser) + L-serine + ATP = L-seryl-tRNA(Ser) + AMP + diphosphate + H(+) [RHEA:12292]
  tRNA(Sec) + L-serine + ATP = L-seryl-tRNA(Sec) + AMP + diphosphate + H(+) [RHEA:42580]
  Location: Cytoplasm
  Evidence for the pathway: by sequence model

Pathway: selenocysteinyl-tRNA(Sec) biosynthesis (aminoacyl-trna biosynthesis) in Streptococcus pyogenes serotype M4 (strain MGAS10750).
